EC 4.1.2.4: deoxyribose-phosphate aldolase (BRENDA) (part 3 of 3)
Reaction: 2-deoxy-D-ribose 5-phosphate = D-glyceraldehyde 3-phosphate + acetaldehyde

Woo, M.; Kim, M.; Chung, N.; Kim, J. Expression and characterization of a novel 2-deoxyribose-5-phosphate aldolase from Haemophilus influenzae Rd KW20 (2014), J. Korean Soc. Appl. Biol. Chem., 57, 655-660 .
Organisms: Haemophilus influenzae, Haemophilus influenzae DSM 11121
Protein: deoC (P44430) [Haemophilus influenzae, Haemophilus influenzae DSM 11121]
Substrates and products: 2-deoxy-D-ribose <=> D-glyceraldehyde + acetaldehyde [Haemophilus influenzae, Haemophilus influenzae DSM 11121]; 2-deoxy-D-ribose 5-phosphate <=> D-glyceraldehyde 3-phosphate + acetaldehyde [Haemophilus influenzae, Haemophilus influenzae DSM 11121]; D-glyceraldehyde 3-phosphate + acetaldehyde <=> 2-deoxy-D-ribose 5-phosphate (2-deoxy-D-ribose 5-phosphate-producing activity is highest in the presence of 300 mM acetaldehyde) [Haemophilus influenzae, Haemophilus influenzae DSM 11121]
KM: 0.14 mM for 2-deoxy-D-ribose 5-phosphate (pH 7.5, temperature not specified in the publication) [Haemophilus influenzae]; 24.77 mM for 2-deoxy-D-ribose (pH 7.5, temperature not specified in the publication) [Haemophilus influenzae]
Specific activity: 34.1 µmol/min/mg (pH 7.5, temperature not specified in the publication) [Haemophilus influenzae]
Subunits: x * 24000, SDS-PAGE [Haemophilus influenzae]
Molecular weight: 24000 Da (SDS-PAGE) [Haemophilus influenzae]
pH optimum: 7.5 [Haemophilus influenzae]
pH range: 5-12 (pH 5.0: about 70% of maximal activity, pH 12.0: about 70% of maximal activity) [Haemophilus influenzae]
Temperature optimum: 40 °C [Haemophilus influenzae]
Temperature range: 10-50 °C (10°C: about 40% of maximal activity, 50°C: about 50% of maximal activity) [Haemophilus influenzae]
Thermal stability: 40 °C (1 h, no loss of activity) [Haemophilus influenzae]; 50 °C (1 h, less than 20% loss of activity) [Haemophilus influenzae]; 60 °C (1 h, complete loss of activity) [Haemophilus influenzae]
Cloning: overexpressed in Escherichia coli [Haemophilus influenzae]
Purification: affinity chromatography [Haemophilus influenzae]
Application: synthesis (synthesis of statin intermediates. The recombinant enzyme can be potentially applied in the production of (3R,5S)-6-chloro-2,4,6-trideoxy-erythro-hexose. The bioconversion process for production of (3R,5S)-6-chloro-2,4,6-trideoxy-erythro-hexose from chloroacetaldehyde and acetaldehyde using the recombinant enzyme is studied and this process took 3 h for maximal conversion) [Haemophilus influenzae]
Names used: 2-Deoxyribose-5-phosphate aldolase [Haemophilus influenzae]; DERA [Haemophilus influenzae]

Cao, T.P.; Kim, J.S.; Woo, M.H.; Choi, J.M.; Jun, Y.; Lee, K.H.; Lee, S.H. Structural insight for substrate tolerance to 2-deoxyribose-5-phosphate aldolase from the pathogen Streptococcus suis (2016), J. Microbiol., 54, 311-321 .
Organisms: Streptococcus suis, Streptococcus suis GZ1
Protein: deoC (D5AHU8) [Streptococcus suis, Streptococcus suis GZ1]
Substrates and products: 2-deoxy-D-ribose 5-phosphate -> D-glyceraldehyde 3-phosphate + acetaldehyde [Streptococcus suis, Streptococcus suis GZ1]
pH optimum: 7.5 (assay at) [Streptococcus suis]
Crystal structure: hanging drop vapor diffusion method, crystal structures of full length and C-terminal truncated enzyme is determined at 2.8 A resolution. Both contain the typical (alpha/beta)8 TIM-barrel fold of class I aldolases. C-terminal truncation resulting in missing the last alpha9 and beta8 secondary elements, allows the enzyme to maintain activity comparable to the full length enzyme. Arg186 and Ser205 residues at the C-terminus appear mutually supplemental or less indispensible for substrate phosphate moiety recognition [Streptococcus suis]
Names used: 2-Deoxyribose-5-phosphate aldolase [Streptococcus suis]; DERA [Streptococcus suis]

Tonkin, M.L.; Halavaty, A.S.; Ramaswamy, R.; Ruan, J.; Igarashi, M.; Ngo, H.M.; Boulanger, M.J. Structural and functional divergence of the aldolase fold in Toxoplasma gondii (2015), J. Mol. Biol., 427, 840-852 .
Organisms: Toxoplasma gondii, Toxoplasma gondii ATCC 50611
Protein: TGME49_270650 (A0A125YLW2) [Toxoplasma gondii, Toxoplasma gondii ATCC 50611]
Source tissue: bradyzoite (while TgDERA mRNA expression is marginally higher in the late bradyzoite and early oocyst stages, protein expression is also present in all life cycle stages) [Toxoplasma gondii]
Names used: d5RP aldolase [Toxoplasma gondii]; TgDERA [Toxoplasma gondii]

Fei, H.; Xu, G.; Wu, J.; Yang, L. Improvement of the thermal stability and aldehyde tolerance of deoxyriboaldolase via immobilization on nano-magnet material (2014), J. Mol. Catal. B, 101, 87-91 .
Organisms: Escherichia coli
Substrates and products: 2-deoxy-D-ribose 5-phosphate -> D-glyceraldehyde 3-phosphate + acetaldehyde
pH optimum: 7.5 (cleavage of 2-deoxy-D-ribose 5-phosphate, soluble enzyme); 8 (cleavage of 2-deoxy-D-ribose 5-phosphate, enzyme immobilized on glutaraldehyde-(3-aminopropyl)triethoxysilane nano-magnet material)
pH range: 6-10.5 (pH 6.0: about 50% of maximal activity, pH 10.5: about 40% of maximal activity, soluble enzyme); 6-11.5 (pH 6.0: about 50% of maximal activity, pH 11.5: about 45% of maximal activity, enzyme immobilized on glutaraldehyde-(3-aminopropyl)triethoxysilane nano-magnet material)
Temperature optimum: 30-70 °C (30°C: about 50% of maximal activity, 70°C: about 40% of maximal activity, soluble enzyme); 30-85 °C (30°C: about 55% of maximal activity, 85°C: about 50% of maximal activity, enzyme immobilized on glutaraldehyde-(3-aminopropyl)triethoxysilane nano-magnet material)
Temperature range: the enzyme immobilized on glutaraldehyde-(3-aminopropyl)triethoxysilanenano-magnet material exhibits a wider range of reaction temperatures than the free enzyme
pH stability: 5.5-11.5 (immobilized enzyme loses very little activity at pH values ranging from 5.5 to 11.5); 10 (soluble enzyme loses activity at pH values greater than 10.0)
Thermal stability: 80 °C (10 min, the enzyme immobilized on glutaraldehyde-(3-aminopropyl)triethoxysilane nano-magnetmaterial possesses 65.7% of its initial activity after incubation, the soluble enzyme loses almost all of its activity)
Stability: the immobilized enzyme is highly resistant to acetaldehyde. The enzyme immobilized on glutaraldehyde-(3-aminopropyl)triethoxysilane nano-magnet material retains 67.4% of its 2-deoxy-D-ribose-5-phosphate cleavage activity after incubation for 10 h in the presence of 300 mM acetaldehyde at 25°C. No activity is observed for the free enzyme after incubation for 3 h under the same conditions
Storage: 4°C, 80 days, the residual activity of the enzyme immobilized on glutaraldehyde-(3-aminopropyl)triethoxysilane nano-magnet material, and of the enzyme immobilized on glutaraldehyde-(3-aminopropyl)triethoxysilane nano-magnet material, is 77.5%, 1.85 times better than that of the soluble enzyme
Cloning: expression in Escherichia coli BL21(pET30)
Names used: 2-deoxy-D-ribose-5-phosphate aldolase; DERA

Hassan, I.A.; Wang, S.; Xu, L.; Yan, R.; Song, X.; Li, X. DNA vaccination with a gene encoding Toxoplasma gondii deoxyribose phosphate aldolase (TgDPA) induces partial protective immunity against lethal challenge in mice (2014), Parasit. Vectors, 7, 431 .
Organisms: Toxoplasma gondii, Toxoplasma gondii RH
Source tissue: tachyzoite [Toxoplasma gondii]
Cloning: expressed in Escherichia coli [Toxoplasma gondii]
Purification: recombinant protein [Toxoplasma gondii]
Application: medicine (possible selection as a vaccine candidate. The purified recombinant protein is used to immunize rats. The antibodies obtained are used to verify in vitro expression of the enzyme. The vector pVAX1 is utilized to formulate a DNA vaccine designated as pTgDPA, which is used to evaluate the immunological changes and the level of protection against challenge with the virulent RH strain of Toxoplasma gondii. DNA vaccine, TgDPA revealed that it can induce a strong humoral as well as cellular mediated response in mice. These responses are a contribution of TH1, TH2 and TH17 type of responses. Mice immunized with TgDPA show longer survival rates than do mice in control groups) [Toxoplasma gondii]
Names used: TgDPA [Toxoplasma gondii]

Ohshida, T.; Hayashi, J.; Satomura, T.; Kawakami, R.; Ohshima, T.; Sakuraba, H. First characterization of extremely halophilic 2-deoxy-D-ribose-5-phosphate aldolase (2016), Protein Expr. Purif., 126, 62-68 .
Organisms: Haloarcula japonica
Protein: A0A1Q2T258
Substrates and products: 2-deoxy-D-ribose 5-phosphate -> D-glyceraldehyde 3-phosphate + acetaldehyde
KM: 1.12 mM for 2-deoxy-D-ribose 5-phosphate (pH and temperature not specified in the publication)
Subunits: homodimer (2 * 29000, SDS-PAGE)
Molecular weight: 29000 Da (SDS-PAGE); 55500 Da (gel filtration)
pH optimum: 6.4
Temperature optimum: 60 °C
Temperature range: 40 °C (40°C: about 60% of maximal activity)
Thermal stability: 50 °C (pH 6.3-12.3, 30 min, enzyme shows no loss of activity); 70 °C (10 min, more than 90% of the activity is retained); 80 °C (10 min, almost complete loss of activity)
Stability: the enzyme is highly resistant to a high concentration of acetaldehyde and retains about 35% of its initial activity after 5-h exposure to 300 mM acetaldehyde at 25°C; the recombinant enzyme is stable in a buffer containing 2 M NaCl
Organic solvents: acetonitrile (50%, the enzyme retains more than 80% of its activity after incubation for 50 min); dimethyl sulfoxide (50%, the enzyme retains more than 80% of its activity after incubation for 50 min); Ethanol (20%, 25°C, 10 min, the enzyme retains its activity); Methanol (30%, 25°C, 10 min, the enzyme retains its activity)
Cloning: overexpressed in Escherichia coli
Names used: 2-deoxy-D-ribose-5-phosphate aldolase; DERA

Bisterfeld, C.; Küberl, I.; Dick, M.; Pietruszka, J. A fluorogenic screening for enantio- and diastereoselectivity of 2-deoxy-D-ribose-5-phosphate aldolases (2016), Synlett, 27, 11-16 .
Organisms: Colwellia psychrerythraea, Escherichia coli, Pyrobaculum aerophilum, Rhodococcus erythropolis, Shewanella halifaxensis, Thermotoga maritima
Substrates and products: 2-deoxy-D-ribose -> D-glyceraldehyde + acetaldehyde [Escherichia coli, Rhodococcus erythropolis, Pyrobaculum aerophilum, Colwellia psychrerythraea, Shewanella halifaxensis]; 2-deoxy-D-ribose 5-phosphate -> D-glyceraldehyde 3-phosphate + acetaldehyde [Escherichia coli, Rhodococcus erythropolis, Thermotoga maritima, Pyrobaculum aerophilum, Colwellia psychrerythraea, Shewanella halifaxensis]; 5-O-(4'-methylumbelliferyl)-2-deoxy-D-ribose -> 3-O-(4'-methylumbelliferyl)-D-glyceraldehyde + acetaldehyde [Escherichia coli, Rhodococcus erythropolis, Shewanella halifaxensis]; 5-O-(4'-methylumbelliferyl)-2-deoxy-D-ribose -> 3-O-(4'-methylumbelliferyl)-D-glyceraldehyde + acetaldehyde (low activity) [Thermotoga maritima, Pyrobaculum aerophilum]; 5-O-(4'-methylumbelliferyl)-2-deoxy-D-ribose -> 3-O-(4'-methylumbelliferyl)-D-glyceraldehyde + acetaldehyde (higher activity with 5-O-(4'-methylumbelliferyl)-2-deoxy-L-ribose than with 5-O-(4'-methylumbelliferyl)-2-deoxy-D-ribose) [Colwellia psychrerythraea]; 5-O-(4'-methylumbelliferyl)-2-deoxy-D-xylose -> ? (low activity) [Escherichia coli, Rhodococcus erythropolis, Thermotoga maritima, Pyrobaculum aerophilum, Colwellia psychrerythraea, Shewanella halifaxensis]; 5-O-(4'-methylumbelliferyl)-2-deoxy-L-ribose -> ? [Shewanella halifaxensis]; 5-O-(4'-methylumbelliferyl)-2-deoxy-L-ribose -> ? (low activity) [Escherichia coli, Rhodococcus erythropolis, Thermotoga maritima, Pyrobaculum aerophilum]; 5-O-(4'-methylumbelliferyl)-2-deoxy-L-ribose -> ? (higher activity with 5-O-(4'-methylumbelliferyl)-2-deoxy-L-ribose than with 5-O-(4'-methylumbelliferyl)-2-deoxy-D-ribose) [Colwellia psychrerythraea]
Cloning: expression in Escherichia coli BL21(DE3) [Escherichia coli, Rhodococcus erythropolis, Thermotoga maritima, Pyrobaculum aerophilum, Colwellia psychrerythraea, Shewanella halifaxensis]
Names used: 2-deoxy-D-ribose-5-phosphate aldolase [Escherichia coli, Rhodococcus erythropolis, Thermotoga maritima, Pyrobaculum aerophilum, Colwellia psychrerythraea, Shewanella halifaxensis]; DERA [Escherichia coli, Rhodococcus erythropolis, Thermotoga maritima, Pyrobaculum aerophilum, Colwellia psychrerythraea, Shewanella halifaxensis]